RNA
KEGG compound C00046
Also called: RNAn; RNAn+1; RNA(linear); (Ribonucleotide)n; (Ribonucleotide)m; (Ribonucleotide)n+m; Ribonucleic acid

Properties:
* Formula: C10H18O13P2R2(C5H8O6PR)n

Reactions:
* ATP + RNA <=> Diphosphate + RNA (R00435, EC 2.7.7.19, 2.7.7.48)
* ATP + RNA <=> AMP + Diphosphate + RNA(circular) (R00436, EC 6.5.1.3)
* RNA + Orthophosphate <=> RNA + ADP (R00437, EC 2.7.7.8)
* RNA + Orthophosphate <=> RNA + UDP (R00438, EC 2.7.7.8)
* RNA + Orthophosphate <=> RNA + GDP (R00439, EC 2.7.7.8)
* RNA + Orthophosphate <=> RNA + CDP (R00440, EC 2.7.7.8)
* GTP + RNA <=> Diphosphate + RNA (R00441, EC 2.7.7.48, 2.7.7.6)
* CTP + RNA <=> Diphosphate + RNA (R00442, EC 2.7.7.48, 2.7.7.6)
* UTP + RNA <=> Diphosphate + RNA (R00443, EC 2.7.7.48, 2.7.7.52)
* Nucleoside triphosphate + RNA <=> Diphosphate + RNA (R00444, EC 2.7.7.48, 2.7.7.6)
* RNA + Orthophosphate <=> RNA + NDP (R07282, EC 2.7.7.8)
* ATP + RNA(n) + RNA(m) <=> AMP + Diphosphate + RNA(n+m) (R07640, EC 6.5.1.3)

Pathways:
* Purine metabolism (map00230)
* Pyrimidine metabolism (map00240)
* Metabolic pathways (map01100)
* RIG-I-like receptor signaling pathway (map04622)
* Amyotrophic lateral sclerosis (map05014)
* Coronavirus disease - COVID-19 (map05171)

Networks:
* Hepatitis B virus (HBV) (nt06162)
* Hepatitis C virus (HCV) (nt06163)
* Epstein-Barr virus (EBV) (nt06165)
* Herpes simplex virus 1 (HSV-1) (nt06168)
* Measles virus (MV) (nt06169)
* Influenza A virus (IAV) (nt06170)
* SARS coronavirus 2 (SARS-CoV-2) (nt06171)
* Hepatocellular carcinoma (nt06263)
* Amyotrophic lateral sclerosis (nt06464)
* RLR signaling (nt06519)

Comment:
* Generic compound in reaction hierarchy

Cross-references:
* PubChem: 3348
* ChEBI: 18273
